Ortholog: WD repeat-containing protein 26
KEGG ortholog K22382
Symbol: WDR26

Diseases
- Skraban-Deardorff syndrome (H02337)

Functional classification
- KEGG Orthology (KO) > Brite Hierarchies > Protein families: genetic information processing > Ubiquitin system
- Ubiquitin system > Ubiquitin ligases (E3) > Multi subunit type E3 > Cul4 complex > Target recognizing subunit (DCAF)
- Ubiquitin system > Ubiquitin ligases (E3) > Multi subunit type E3 > CTLH complex

Genes in model organisms
- Homo sapiens (human): WDR26
- Mus musculus (house mouse): Wdr26
- Drosophila melanogaster (fruit fly): CG7611
- Caenorhabditis elegans (nematode): gid-7
- Saccharomyces cerevisiae (budding yeast): GID7
- Arabidopsis thaliana (thale cress): AT5G08560, AT5G43920
- Rattus norvegicus (rat): Wdr26
- Danio rerio (zebrafish): wdr26a, wdr26b
- Schizosaccharomyces pombe (fission yeast): gid7
- Oryza sativa japonica (Japanese rice): 4348836, 9266581

References
- Higa LA et al. CUL4-DDB1 ubiquitin ligase interacts with multiple WD40-repeat proteins and regulates histone methylation. Nat Cell Biol 8:1277-83 (2006) PMID:17041588
